Text mining of the figure suggests these Homo sapiens genes: FADD, BAX, RIPK3, RIPK1, CYLD, MAVS, MLKL, APAF1, CGAS, NLRP3, TBK1, IRF3, IL1B

Caption: In the intrinsic pathway of apoptosis, mitochondrial DNA (mtDNA) is released owing to mitochondrial outer membrane permeabilization mediated by the pro-apoptotic effector proteins BAX (BCL-2-associated X protein) and BAK (BCL-2 antagonist/killer). Released mtDNA binds to the DNA sensor cGAS (cGAMP synthase), which signals through its adaptor STING, TBK1 and IRF3 to activate type I interferon and interferon-stimulated genes (ISGs) , . Cytochrome c is also released by mitochondria, which is sensed by the sensor APAF1 (apoptotic protease-activating factor 1). APAF1 and caspase 9 assembles the apoptosome to activate effector caspases 3 and 7 (Refs -). During apoptosis, caspases 3, 7 and 9 prevent signal transduction by the cGAS-STING pathway leading to type I interferon production through an as-yet-undefined mechanism , . The RNA sensor RIG-I recognizes the dsRNA viruses Sendai virus and vesicular stomatitis virus (VSV) or the synthetic dsRNA ligand poly(I:C). RIG-I interacts with the adaptor mitochondrial antiviral signalling protein (MAVS) at the mitochondria, where the kinase RIPK1 is recruited and undergoes K63-linked polyubiquitylation at site Lys-377. Mitochondria-associated polyubiquitylated RIPK1 induces activation of antiviral responses via TBK1 and IRF3. Following activation of IRF3, polyubiquitylated RIPK1 is cleaved by caspase 8, whereby cleaved RIPK1 inhibits RIG-I signalling . Caspase 8 also suppresses activation of the NLRP3 inflammasome . Upon stimulation of Toll-like receptor 2 (TLR2) or TLR4 in dendritic cells, caspase 8 and FADD inhibit the ripoptosome composed of the kinases RIPK3 and RIPK1. In the absence of caspase 8 or FADD, the ripoptosome signals through the effector MLKL and the mitochondrial serine/threonine-protein phosphatase PGAM5 to activate the NLRP3 inflammasome . Caspase 8 and FADD have also been proposed to directly interact and inhibit NLRP3. There is also evidence to suggest that caspase 8 mediates cleavage of RIPK3, RIPK1 and the deubiquitylating enzyme CYLD as a mechanism to inhibit necroptosis and inflammation -.
Paper: Converging roles of caspases in inflammasome activation, cell death and innate immunity. Si Ming Man, et al. Nat Rev Immunol. ;16(1):7-21. PMC4915362, Figure 4
Pathway figure: Converging roles of caspases in inflammasome activation, cell death and innate immunity
